One subsystem of iSynCJ816, a genome-scale metabolic model of Synechocystis sp. PCC 6803: 1 reaction and 1 gene.
The model file names no subsystems; reactions are grouped by the subsystem or pathway that their identifiers have in BiGG, VMH, KEGG or MetaCyc, so a group may be only a fragment of its pathway.

- H2O [cytosol] <=> H2O [lysosome]. H2O transport, lysosomal, encoded by SGL_RS08525.

Subsystem: Transport, Lysosomal